Reaction: 1,2-dihydroxy-3-keto-5-methylthiopentene + O2 = H(+) + formate + carbon monoxide(1+) + 3-(methylsulfanyl)propanoate
Mass and charge balanced.

The same reaction in each source database:
- ModelSEED: O2 + 1,2-dihydroxy-3-keto-5-methylthiopentene = Formate + H+ + CO + 3-Methylthiopropionate

Names: 1,2-dihydroxy-5-(methylthio)pent-1-en-3-one:oxygen oxidoreductase (formate- and CO-forming); (formate- and CO-forming); 1,2-dihydroxy-3-keto-5-methylthiopentene dioxygenase (3-methylthiopropionate); 2-hydroxy-3-keto-5-thiomethylpent-1-ene dioxygenase (ambiguous); ARD; E-2; R07363; acireductone dioxygenase (Ni2+-requiring); acireductone dioxygenase (ambiguous); acireductone dioxygenase (Ni(2+)-requiring)
EC numbers: 1.13.11.53 (acireductone dioxygenase (Ni(2+)-requiring))
Source identifiers: ModelSEED rxn05091
MetaNetX MNXR152745
